Electrophile binding to protein thiols in brain development leading to impaired learning and memory
Organism: Homo sapiens. WikiPathways WP5651.
Classified as: brain disease pathway; astrocyte; microglial cell

Molecular Adverse Outcome Pathway for AOP 17, "Binding of electrophilic chemicals to SH(thiol)-group of proteins and /or to seleno-proteins involved in protection against oxidative stress during brain development leads to impairment of learning and memory". Key Event nodes and the relationships between them are from AOP-Wiki RDF 97191db (2026-08-01); the green pathway nodes are the molecular pathways mapped to each Key Event and approved in the molAOP Builder (snapshot 2026-08-13).

How the pathway is wired:
- KE1493: Increased Pro-inflammatory mediators -- [Cells and molecules involved in local acute inflammatory response]
- KE1493: Increased Pro-inflammatory mediators -- [Inflammatory response pathway]
- KE1493: Increased Pro-inflammatory mediators -- [Overview of proinflammatory and profibrotic mediators]
- KE1493: Increased Pro-inflammatory mediators -- [Cytokines and inflammatory response]
- KE1493: Increased Pro-inflammatory mediators leads to KE55: Increase, Cell injury/death
- KE55: Increase, Cell injury/death -- [Apoptosis modulation and signaling]
- KE55: Increase, Cell injury/death -- [Nanomaterial induced apoptosis]
- KE55: Increase, Cell injury/death -- [Apoptosis]
- KE55: Increase, Cell injury/death leads to KE188: Neuroinflammation
- KE55: Increase, Cell injury/death leads to KE386: Decrease of neuronal network function
- KE55: Increase, Cell injury/death leads to KE1492: Tissue resident cell activation
- KE188: Neuroinflammation leads to KE55: Increase, Cell injury/death
- KE188: Neuroinflammation -- [Neuroinflammation]
- KE188: Neuroinflammation -- [Neuroinflammation and glutamatergic signaling]
- KE188: Neuroinflammation -- [Post-COVID neuroinflammation]
- KE386: Decrease of neuronal network function -- [Disruption of postsynaptic signaling by CNV]
- KE386: Decrease of neuronal network function leads to KE341: Impairment, Learning and memory
- KE1487: Binding, Thiol/seleno-proteins involved in protection against oxidative stress -- [Oxidative stress response]
- KE1487: Binding, Thiol/seleno-proteins involved in protection against oxidative stress leads to KE1538: Decreased protection against oxidative stress
- KE1538: Decreased protection against oxidative stress -- [Oxidative stress response]
- KE1538: Decreased protection against oxidative stress leads to KE1392: Increase, Oxidative Stress
- KE1392: Increase, Oxidative Stress -- [Oxidative damage response]
- KE1392: Increase, Oxidative Stress -- [Oxidative stress response]
- KE1392: Increase, Oxidative Stress -- [Molecular pathway for oxidative stress]
- KE1392: Increase, Oxidative Stress leads to KE1488: Glutamate dyshomeostasis
- KE1392: Increase, Oxidative Stress leads to KE55: Increase, Cell injury/death
- KE1488: Glutamate dyshomeostasis -- [Neuroinflammation and glutamatergic signaling]
- KE1488: Glutamate dyshomeostasis leads to KE55: Increase, Cell injury/death

Linked pathways: Neuroinflammation and glutamatergic signaling; Oxidative damage response; Cells and molecules involved in local acute inflammatory response; Nanomaterial induced apoptosis; Oxidative stress response; Neuroinflammation; Disruption of postsynaptic signaling by CNV; Cytokines and inflammatory response; Apoptosis modulation and signaling; Overview of proinflammatory and profibrotic mediators; Apoptosis; Molecular pathway for oxidative stress; Post-COVID neuroinflammation; Inflammatory response pathway
Notes on components:
- [Neuroinflammation and glutamatergic signaling]: molAOP Builder mapping: medium confidence, other connection; assessment relationship=bidirectional, basis=likely, specificity=includes, coverage=minor; approved 2026-08-11T11:44:36.620106
- [Oxidative damage response]: molAOP Builder mapping: high confidence, responsive connection; assessment relationship=responsive, basis=known, specificity=includes, coverage=minor; approved 2026-07-29T16:47:55.081287
- [Cells and molecules involved in local acute inflammatory response]: molAOP Builder mapping: high confidence, causative connection; assessment relationship=causative, basis=known, specificity=includes, coverage=keysteps; approved 2026-07-29T16:47:04.169772
- [Nanomaterial induced apoptosis]: molAOP Builder mapping: high confidence, other connection; assessment relationship=None, basis=None, specificity=None, coverage=None; approved 2026-01-13T13:14:59
- [Oxidative stress response]: molAOP Builder mapping: high confidence, responsive connection; assessment relationship=None, basis=None, specificity=None, coverage=None; approved 2026-03-03T11:59:04.831564
- [Neuroinflammation]: molAOP Builder mapping: high confidence, other connection; assessment relationship=None, basis=None, specificity=None, coverage=None; approved 2026-02-12T10:40:08
- [Disruption of postsynaptic signaling by CNV]: molAOP Builder mapping: medium confidence, other connection; assessment relationship=bidirectional, basis=likely, specificity=includes, coverage=minor; approved 2026-08-10T11:57:54.039192
- [Cytokines and inflammatory response]: molAOP Builder mapping: high confidence, responsive connection; assessment relationship=None, basis=None, specificity=None, coverage=None; approved 2026-04-12T17:00:45.616529
- [Apoptosis modulation and signaling]: molAOP Builder mapping: high confidence, responsive connection; assessment relationship=responsive, basis=known, specificity=includes, coverage=keysteps; approved 2026-07-29T16:51:24.932844
- [Neuroinflammation and glutamatergic signaling]: molAOP Builder mapping: high confidence, other connection; assessment relationship=bidirectional, basis=known, specificity=includes, coverage=complete; approved 2026-08-11T11:50:43.638936
- [Oxidative stress response]: molAOP Builder mapping: medium confidence, causative connection; assessment relationship=causative, basis=likely, specificity=includes, coverage=minor; approved 2026-08-10T10:36:31.991467
- [Oxidative stress response]: molAOP Builder mapping: high confidence, other connection; assessment relationship=bidirectional, basis=known, specificity=includes, coverage=keysteps; approved 2026-08-10T08:22:13.332232
- [Overview of proinflammatory and profibrotic mediators]: molAOP Builder mapping: high confidence, causative connection; assessment relationship=causative, basis=known, specificity=specific, coverage=keysteps; approved 2026-07-29T16:47:00.457933
- [Apoptosis]: molAOP Builder mapping: high confidence, causative connection; assessment relationship=None, basis=None, specificity=None, coverage=None; approved 2026-03-04T15:40:06.892136
- [Molecular pathway for oxidative stress]: molAOP Builder mapping: high confidence, other connection; assessment relationship=None, basis=None, specificity=None, coverage=None; approved 2026-03-03T08:48:52.213466
- [Post-COVID neuroinflammation]: molAOP Builder mapping: high confidence, responsive connection; assessment relationship=None, basis=None, specificity=None, coverage=None; approved 2026-02-11T11:29:39
- [Inflammatory response pathway]: molAOP Builder mapping: high confidence, responsive connection; assessment relationship=None, basis=None, specificity=None, coverage=None; approved 2026-04-12T21:39:22.801171
References:
- Martens M et al. (2022) Providing Adverse Outcome Pathways from the AOP-Wiki in a Semantic Web Format to Increase Usability and Accessibility of the Content Appl In Vitro Toxicol. PMID 35388368
- Martens M et al. (2018) Introducing WikiPathways as a Data-Source to Support Adverse Outcome Pathways for Regulatory Risk Assessment of Chemicals and Nanomaterials Front Genet. PMID 30622555